MNXR179943: Bc28

Reaction: (E)-sinapyl alcohol (MNXM1368947) = C02325_biomass (MNXM496879)
Not balanced or not checked.
Compounds:
- (E)-sinapyl alcohol (MNXM1368947; chebi:64557), C11H14O4, charge 0, SMILES COC1=CC(/C=C/CO)=CC(OC)=C1O
- C02325_biomass (MNXM496879; seedM:cpd29896)

The same reaction in each source database:
- ModelSEED rxn31628 (Bc28): Sinapyl alcohol = C02325_biomass
